tlr21 (ZFIN:ZDB-GENE-040220-4)
Organism: Danio rerio
Type: Gene Ontology causal activity model

Annotated activities:
- tlr21 acts causally upstream of or within toll-like receptor signaling pathway [PMID 24282308]
- tlr21 acts causally upstream of or within antibacterial humoral response [PMID 24282308]
- tlr21 acts causally upstream of or within pattern recognition receptor signaling pathway [PMID 22729906]
Other statements:
- tlr21 (located in endoplasmic reticulum) [PMID 24282308]